RHEA:65964: taurocholate(out) + ATP + H2O = taurocholate(in) + ADP + phosphate + H(+)

Left side:
- taurocholate (outside): CHEBI:36257; formula C26H44NO7S, charge -1; SMILES C[C@H](CCC(=O)NCCS(=O)(=O)[O-])[C@H]1CC[C@H]2[C@@H]3[C@H](O)C[C@@H]4C[C@H](O)CC[C@]4(C)[C@H]3C[C@H](O)[C@]12C
- ATP [ATP(4−)]: CHEBI:30616; formula C10H12N5O13P3, charge -4; SMILES Nc1ncnc2c1ncn2[C@@H]1O[C@H](COP(=O)([O-])OP(=O)([O-])OP(=O)([O-])[O-])[C@@H](O)[C@H]1O
- H2O [water]: CHEBI:15377; formula H2O, charge 0; SMILES O
Right side:
- taurocholate (inside): CHEBI:36257; formula C26H44NO7S, charge -1; SMILES C[C@H](CCC(=O)NCCS(=O)(=O)[O-])[C@H]1CC[C@H]2[C@@H]3[C@H](O)C[C@@H]4C[C@H](O)CC[C@]4(C)[C@H]3C[C@H](O)[C@]12C
- ADP [ADP(3−)]: CHEBI:456216; formula C10H12N5O10P2, charge -3; SMILES Nc1ncnc2c1ncn2[C@@H]1O[C@H](COP(=O)([O-])OP(=O)([O-])[O-])[C@@H](O)[C@H]1O
- phosphate [hydrogenphosphate]: CHEBI:43474; formula HO4P, charge -2; SMILES O=P([O-])([O-])O
- H(+) [hydron]: CHEBI:15378; formula H, charge 1; SMILES [H+]
Reaction SMILES (left to right): [H][C@@]12C[C@H](O)CC[C@]1(C)[C@@]1([H])C[C@H](O)[C@@]3(C)[C@@]([H])(CC[C@]3([H])[C@H](C)CCC(=O)NCCS(=O)(=O)[O-])[C@]1([H])[C@H](O)C2.NC1=NC=NC2=C1N=CN2[C@@H]1O[C@H](COP(=O)([O-])OP(=O)([O-])OP(=O)([O-])[O-])[C@@H](O)[C@H]1O.[H]O[H]>>[H][C@@]12C[C@H](O)CC[C@]1(C)[C@@]1([H])C[C@H](O)[C@@]3(C)[C@@]([H])(CC[C@]3([H])[C@H](C)CCC(=O)NCCS(=O)(=O)[O-])[C@]1([H])[C@H](O)C2.NC1=NC=NC2=C1N=CN2[C@@H]1O[C@H](COP(=O)([O-])OP(=O)([O-])[O-])[C@@H](O)[C@H]1O.O=P([O-])([O-])O.[H+]
Status: approved, transport across a membrane, chemically balanced.

Enzymes curated in Swiss-Prot (1 proteins, 1 organisms):
- Homo sapiens (Human): ABCA8, ABC-type organic anion transporter ABCA8 (O94911; physiological direction left-to-right; experimental; PMID:12379217)

Literature: PMID:12379217
